Organism: Haemophilus influenzae (strain ATCC 51907 / DSM 11121 / KW20 / Rd)

Member: Glycerol-3-phosphate acyltransferase, gene plsY (HI_0266), UniProt P44603, EC 2.3.1.275
  an acyl phosphate + sn-glycerol 3-phosphate = a 1-acyl-sn-glycero-3-phosphate + phosphate [RHEA:34075]
  Location: Cell inner membrane; Multi-pass membrane protein
  Evidence for the pathway: by sequence model

Pathway: phospholipid metabolism (lipid metabolism) in Haemophilus influenzae (strain ATCC 51907 / DSM 11121 / KW20 / Rd).
